Glycosylation: reactions of human microbiome metabolites

Source: MiMeDB, the Microbial Metabolites Database

Reactions (main precursor => main product)
Uridine diphosphategalactose => Uridine 5'-diphosphate; enzyme: Processive diacylglycerol beta-glycosyltransferase; found in 2 microbes; source RHEA
Uridine diphosphategalactose => Uridine 5'-diphosphate; enzyme: O-antigen biosynthesis glycosyltransferase WbnJ; found in 1 microbe; source RHEA
alpha-Ketoglutarate => Succinic acid; enzyme: Procollagen lysyl hydroxylase and glycosyltransferase; found in 1 microbe; source RHEA
Uridine diphosphate glucose => Uridine 5'-diphosphate; enzyme: Processive diacylglycerol beta-glucosyltransferase; found in 39 microbes; source RHEA
Uridine diphosphate glucose => Uridine 5'-diphosphate; enzyme: Processive diacylglycerol beta-glycosyltransferase; found in 1 microbe, among them Mycoplasma pneumoniae; source RHEA
L-Serine => Uridine 5'-diphosphate; enzyme: UDP-N-acetylglucosamine--peptide N-acetylglucosaminyltransferase GtfA subunit; found in 5 microbes, among them Streptococcus pneumoniae, Limosilactobacillus reuteri, Streptococcus parasanguinis, Streptococcus agalactiae, Streptococcus gordonii; source RHEA